Pathway: coenzyme A biosynthesis
Organism: Prochlorococcus marinus (strain MIT 9215)

Class: Cofactor biosynthesis

Sub-pathway: CoA from (R)-pantothenate
Step 4 of 5: Phosphopantetheine adenylyltransferase, gene coaD (P9215_10081), UniProt A8G4U2, EC 2.7.7.3
  (R)-4'-phosphopantetheine + ATP + H(+) = 3'-dephospho-CoA + diphosphate [RHEA:19801]
  Cofactors: Mg(2+)
  Location: Cytoplasm
  Evidence for the pathway: by sequence model
